EC 2.8.1.2: 3-mercaptopyruvate sulfurtransferase (BRENDA) (part 3 of 3)

Protein in Bos taurus: studied in [Jarabak 1981, Jarabak 1980, Jarabak 1978, Taniguchi 1974, Porter 1995, Porter 1996]
Reaction and mechanism in Bos taurus: 3-mercaptopyruvate + reduced thioredoxin = pyruvate + hydrogen sulfide + oxidized thioredoxin (rapid equilibrium-ordered mechanism with 3-mercaptopyruvate as the first substrate) [Jarabak 1981]; 3-mercaptopyruvate + reduced thioredoxin = pyruvate + hydrogen sulfide + oxidized thioredoxin (sequential formal mechanism) [Jarabak 1981, Jarabak 1978]; 3-mercaptopyruvate + reduced thioredoxin = pyruvate + hydrogen sulfide + oxidized thioredoxin (when 2-mercaptoethanol is the sulfur acceptor addition of the substrate is random) [Jarabak 1981]; 3-mercaptopyruvate + reduced thioredoxin = pyruvate + hydrogen sulfide + oxidized thioredoxin (rapid equilibrium-ordered mechanism) [Jarabak 1980]
Natural substrates and products in Bos taurus: 3-mercaptopyruvate + cyanide -> pyruvate + thiocyanate [Jarabak 1981, Jarabak 1980, Jarabak 1978, Taniguchi 1974, Porter 1995, Porter 1996]; the enzyme plays a role in iron-sulfur chromophore formation in adrenal cortex [Taniguchi 1974]; cyanide detoxification [Porter 1996]
Substrates and products in Bos taurus: 2-mercaptoethanol + cyanide -> ethanol + thiocyanate [Jarabak 1978]
Metals and ions in Bos taurus: Cu2+ (enzyme contains 0.5 mol of copper) [Jarabak 1981]; Zn2+ (enzyme contains 0.1 mol of zinc) [Jarabak 1981]
Activators (+) in Bos taurus: dithiothreitol (activates from 0.4 mM to 2 mM at a 3-mercaptopyruvate concentration of 0.625 mM, inhibition at 3 mM and 4 mM dithiothreitol) [Porter 1995]
Inhibitors (-) in Bos taurus: pyruvate (product inhibition, competitive with 3-mercaptopyruvate and 2-mercaptoethanol) [Jarabak 1981, Jarabak 1978]; 2-mercaptopropionic acid (uncompetitive inhibitor with respect to 3-mercaptopyruvate) [Porter 1995]; 3-Mercaptopropionic acid (non-competitive inhibitor) [Porter 1995]; dithiothreitol (inhibits from 3 mM to 4 mM at a 3-mercaptopyruvate concentration of 15 mM) [Porter 1995]; alpha-Ketobutyrate (uncompetitive inhibitor with respect to 3-mercaptopyruvate, 50% inhibition at 13.7 mM) [Porter 1996]; alpha-ketoglutarate (uncompetitive inhibitor with respect to 3-mercaptopyruvate, 50% inhibition at 9.5 mM) [Porter 1996]; pyruvate (uncompetitive inhibitor with respect to 3-mercaptopyruvate, 50% inhibition at 13.1 mM) [Porter 1996]
Ki in Bos taurus: 17 mM for 3-Mercaptopropionic acid (pH 8, 30°C) [Porter 1995]; 6.1 mM for alpha-ketoglutarate (pH 8, 30°C) [Porter 1996]; 6.1 mM for alpha-Ketobutyrate (pH 8, 30°C) [Porter 1996]; 6.4 mM for pyruvate (pH 8, 30°C) [Porter 1996]
KM in Bos taurus: 4.08 mM for 3-Mercaptopyruvate (pH 8, 30°C) [Porter 1996]
Specific activity in Bos taurus: 1240 µmol/min/mg [Jarabak 1981, Jarabak 1978]; 334 µmol/min/mg [Taniguchi 1974]
Localisation in Bos taurus: cytosol [Taniguchi 1974]; microsome [Taniguchi 1974]; mitochondrion [Taniguchi 1974]
Source tissue in Bos taurus: kidney [Jarabak 1981, Jarabak 1980, Jarabak 1978, Taniguchi 1974, Porter 1995, Porter 1996]; adrenal gland [Jarabak 1978]; heart [Taniguchi 1974]; liver [Taniguchi 1974]
Molecular weight in Bos taurus: 33000 Da (gel filtration) [Jarabak 1981]; 32000 Da (SDS-PAGE) [Porter 1995, Porter 1996]
Temperature optimum in Bos taurus: 30 °C (assay at) [Jarabak 1981]
Storage in Bos taurus: -35°C, 50 mM potassium phosphate buffer, pH 7.4, 0.5 mg/ml bovine serum albumin, 50% glycerol, slow decrease of activity [Jarabak 1978]
Purification in Bos taurus: homogeneity [Jarabak 1978]

Protein in Trichomonas vaginalis: studied in [Westrop 2009]
Substrates and products in Trichomonas vaginalis: 3-mercaptopyruvate + 2-mercaptoethanol -> pyruvate + ? [Westrop 2009]; cysteine + 2-mercaptoethanol -> ? + ? [Westrop 2009]; has high activity with 3-MP as a sulfur donor and can use several thiol compounds as sulfur acceptor substrates [Westrop 2009]; thioredoxin + 2-mercaptoethanol -> thioredoxin persulfide + ? [Westrop 2009]; thiosulfate + 2-mercaptoethanol -> sulfate + ? [Westrop 2009]
KM in Trichomonas vaginalis: 0.0028 mM for thioredoxin (pH 8.4, 30°C) [Westrop 2009]; 0.053 mM for 3-Mercaptopyruvate (pH 8.4, 30°C) [Westrop 2009]; 8.2 mM for cysteine (pH 8.4, 30°C) [Westrop 2009]; 19 mM for 2-mercaptoethanol (pH 8.4, 30°C) [Westrop 2009]; 266 mM for thiosulfate (pH 8.4, 30°C) [Westrop 2009]
kcat in Trichomonas vaginalis: 11.3 s-1 for thiosulfate (pH 8.4, 30°C) [Westrop 2009]; 172 s-1 for thioredoxin (pH 8.4, 30°C) [Westrop 2009]; 2240 s-1 for cysteine (pH 8.4, 30°C) [Westrop 2009]; 2260 s-1 for 3-Mercaptopyruvate (pH 8.4, 30°C) [Westrop 2009]; 5310 s-1 for 2-mercaptoethanol (pH 8.4, 30°C) [Westrop 2009]
kcat/KM in Trichomonas vaginalis: 0.0427 mM-1 s-1 for thiosulfate (pH 8.4, 30°C) [Westrop 2009]; 270 mM-1 s-1 for cysteine (pH 8.4, 30°C) [Westrop 2009]; 390 mM-1 s-1 for 2-mercaptoethanol (pH 8.4, 30°C) [Westrop 2009]; 35000 mM-1 s-1 for 3-Mercaptopyruvate (pH 8.4, 30°C) [Westrop 2009]; 62000 mM-1 s-1 for thioredoxin (pH 8.4, 30°C) [Westrop 2009]
Function in Trichomonas vaginalis: physiological function (changes in MST activity in response to variation in the supply of exogenous cysteine are suggestive of a role for the mercaptopyruvate pathway in the removal of excess intracellular cysteine, redox homeostasis, and antioxidant defense) [Westrop 2009]
Subunits in Trichomonas vaginalis: x * 32700, calculated, x * 33000, SDS-PAGE [Westrop 2009]
Molecular weight in Trichomonas vaginalis: 32700 Da (x * 32700, calculated, x * 33000, SDS-PAGE) [Westrop 2009]; 33000 Da (x * 32700, calculated, x * 33000, SDS-PAGE) [Westrop 2009]

Protein in Leishmania major: studied in [Alphey 2003]; Q7K9G0 [Williams 2003]
Natural substrates and products in Leishmania major: 3-mercaptopyruvate + cyanide -> pyruvate + thiocyanate [Alphey 2003, Williams 2003]
Substrates and products in Leishmania major: sulfane sulfur + cyanide -> thiocyanate + ? [Williams 2003]; thiosulfate + thioredoxin -> ? [Williams 2003]
Inhibitors (-) in Leishmania major: N-alpha-4-tosyl-L-lysine chloromethyl ketone (interferes with Ser-255, 50% inhibition at 0.044 mM) [Alphey 2003]; phenylmethanesulfonyl chloride (50% inhibition at 0.7 mM) [Alphey 2003]
KM in Leishmania major: 0.2 mM for 3-Mercaptopyruvate (pH 7.3, 37°C) [Williams 2003]; 0.3 mM for reduced thioredoxin (pH 7.3, 37°C) [Williams 2003]; 1.7 mM for thiosulfate (pH 7.3, 37°C) [Williams 2003]
Localisation in Leishmania major: cytosol [Williams 2003]
Source tissue in Leishmania major: amastigote [Williams 2003]; promastigote [Williams 2003]
Molecular weight in Leishmania major: 40000 Da (SDS-PAGE) [Williams 2003]
pH optimum in Leishmania major: 6.9-7.6 [Williams 2003]
Storage in Leishmania major: -20°C, stable for at least 12 months without loss of activity [Williams 2003]
Crystal structure in Leishmania major: hanging drop vapor diffusion method [Alphey 2003]
Cloning in Leishmania major: wild-type and 4 truncated versions lacking 10, 32, 50 and 70 amino acids at the C-terminus [Williams 2003]
Purification in Leishmania major: wild-type and 4 truncated versions lacking 10, 32, 50 and 70 amino acids at the C-terminus [Williams 2003]
Renaturation in Leishmania major: enzyme regains full activity without the need for assistance in the form of a chaperone or detergent after denaturation is 6 M urea and renaturation using dialysis or dilution [Williams 2003]

Protein in Arabidopsis thaliana: studied in [Meyer 2003]; STR2 (Q24JL3) [Makamura 2000]; STR1 (O64530) (cf. EC 2.8.1.1) [Hoefler 2016]
Natural substrates and products in Arabidopsis thaliana: 3-mercaptopyruvate + cyanide -> pyruvate + thiocyanate [Meyer 2003, Makamura 2000]
Substrates and products in Arabidopsis thaliana: 3-mercaptopyruvate + 2 glutathione -> pyruvate + glutathione disulfide [Hoefler 2016]; thiosulfate + glutathione -> sulfite + glutathione disulfide [Hoefler 2016]
Inhibitors (-) in Arabidopsis thaliana: ethylene (fumigation with ethylene decreases activity to less than 50%) [Meyer 2003]
KM in Arabidopsis thaliana: 11 mM for 3-Mercaptopyruvate (MST1, 30°C) [Makamura 2000]; 72 mM for 3-Mercaptopyruvate (MST2, 30°C) [Makamura 2000]
kcat in Arabidopsis thaliana: 30 s-1 for 3-Mercaptopyruvate (MST2, 30°C) [Makamura 2000]; 165 s-1 for 3-Mercaptopyruvate (MST1, 30°C) [Makamura 2000]
Function in Arabidopsis thaliana: metabolism (a mitochondrial sulfur catabolic pathway catalyzes the complete oxidation of L-cysteine to pyruvate and thiosulfate. After transamination to 3-mercaptopyruvate, the sulfhydryl group from L-cysteine is transferred to glutathione by sulfurtransferase Str1 and oxidized to sulfite by the sulfur dioxygenase Ethe1. Sulfite is then converted to thiosulfate by addition of a second persulfide group by sulfurtransferase 1. This pathway is most relevant during early embryo development and for vegetative growth under light-limiting conditions) [Hoefler 2016]; physiological function (embryo development of the thiosulfate sulfurtransferase Str1/sulfur dioxygenase Ethe1 double mutant is comparable with Str1 mutant lines and severyl impaired in comparison to wild-type. Embryogenesis is severely delayed in Str1 mutants and the Ethe1/Str1 double mutant) [Hoefler 2016]
Localisation in Arabidopsis thaliana: chloroplast [Makamura 2000]; cytoplasm [Makamura 2000]; mitochondrion [Makamura 2000, Hoefler 2016]
Molecular weight in Arabidopsis thaliana: 36000 Da (SDS-PAGE) [Makamura 2000]
Cloning in Arabidopsis thaliana: AtMST1 and AtST2 [Makamura 2000]
Names used in Arabidopsis thaliana: AT1G79230 [Hoefler 2016]

Protein in Mycobacterium tuberculosis: cysA1 (P9WHF9) (cf. EC 2.8.1.1) [Meza 2019]
Substrates and products in Mycobacterium tuberculosis: 3-mercaptopyruvate + cyanide -> pyruvate + thiocyanate [Meza 2019]; thiosulfate + cyanide -> sulfite + thiocyanate [Meza 2019]
KM in Mycobacterium tuberculosis: 1.66 mM for cyanide (pH 8.0, 37°C) [Meza 2019]; 7.02 mM for 3-Mercaptopyruvate (pH 8.0, 37°C) [Meza 2019]
Subunits in Mycobacterium tuberculosis: dimer (2 * 31015, calculated from sequence) [Meza 2019]
Molecular weight in Mycobacterium tuberculosis: 74000 Da (gel filtratioin) [Meza 2019]
Thermal stability in Mycobacterium tuberculosis: 58.3 °C (melting temperature) [Meza 2019]
Crystal structure in Mycobacterium tuberculosis: structure of CysA2 at 2.29 A shows two alpha/beta domains. The N domain is inactive, whereas the C domain is responsible for the catalytic activity. The conserved catalytic cysteine of the active site is Cys233 [Meza 2019]
Application in Mycobacterium tuberculosis: medicine (CysA2 interacts with pulmonary cells, and it is capable to activate macrophages and dendritic cells) [Meza 2019]
Names used in Mycobacterium tuberculosis: CysA2 [Meza 2019]; Rv0815 [Meza 2019]

Protein in Rana temporaria: studied in [Wrobel 1984]
Natural substrates and products in Rana temporaria: 3-mercaptopyruvate + cyanide -> pyruvate + thiocyanate [Wrobel 1984]
KM in Rana temporaria: 7.3 mM for 3-Mercaptopyruvate (cytosolic enzyme) [Wrobel 1984]; 7.6 mM for 3-Mercaptopyruvate (mitochondrial enzyme) [Wrobel 1984]
Localisation in Rana temporaria: cytosol [Wrobel 1984]; mitochondrion [Wrobel 1984]
Source tissue in Rana temporaria: liver [Wrobel 1984]
Molecular weight in Rana temporaria: 10900 Da (mitochondria, gel filtration) [Wrobel 1984]; 30200 Da (cytosol, gel filtration) [Wrobel 1984]
Purification in Rana temporaria: partial [Wrobel 1984]

Protein in Leishmania mexicana: Q8T381 [Williams 2003]
Natural substrates and products in Leishmania mexicana: 3-mercaptopyruvate + cyanide -> pyruvate + thiocyanate [Williams 2003]
Substrates and products in Leishmania mexicana: sulfane sulfur + cyanide -> thiocyanate + ? [Williams 2003]; thiosulfate + thioredoxin -> ? [Williams 2003]
Localisation in Leishmania mexicana: cytosol [Williams 2003]
Source tissue in Leishmania mexicana: promastigote [Williams 2003]
Molecular weight in Leishmania mexicana: 40000 Da (SDS-PAGE) [Williams 2003]
pH optimum in Leishmania mexicana: 6.9-7.6 [Williams 2003]
Storage in Leishmania mexicana: -20°C, stable for at least 12 months without loss of activity [Williams 2003]

Protein in Aspergillus nidulans: studied in [Wrobel 2008]
Variants in Aspergillus nidulans: the level of 3-mercaptopyruvate sulfurtransferase remains largely unaffected in mutants mecB, cysB, metR, metG, sconB, metG/mecB of Aspergillus nidulans, which are impaired in regulatory genes involved in the sulfur metabolite repression system [Wrobel 2008]
Names used in Aspergillus nidulans: 3-mercaptopyruvate sulfurtransferase [Wrobel 2008]; MPST [Wrobel 2008]

Protein in Rattus norvegicus Wistar: Wistar [Koj 1975, Magahara 1995]
Natural substrates and products in Rattus norvegicus Wistar: 3-mercaptopyruvate + cyanide -> pyruvate + thiocyanate [Koj 1975, Magahara 1995]; role in metabolism of some amino acids and low molecular weight sulfur compounds [Koj 1975]

Protein in Mycobacterium tuberculosis H37Rv: cysA1 (P9WHF9) (cf. EC 2.8.1.1) [Meza 2019]
Substrates and products in Mycobacterium tuberculosis H37Rv: 3-mercaptopyruvate + cyanide -> pyruvate + thiocyanate [Meza 2019]; thiosulfate + cyanide -> sulfite + thiocyanate [Meza 2019]

Protein in Escherichia coli DH5alpha: studied in [Lec 2018]
Substrates and products in Escherichia coli DH5alpha: 3-mercaptopyruvate + thioredoxin -> pyruvate + persulfurated thioredoxin [Lec 2018]

Protein in Escherichia coli BW25113: studied in [Wang 2019]

References:
[Wrobel 1984] Wrobel, M.; Frendo, J. Comparison of some molecular and catalytic properties of mitochondrial and cytosolic rhodanese and mercaptopyruvate sulphurtransferase from frog (Rana temporaria) liver (1984), Bull. Pol. Acad. Sci. Biol. Sci., 32, 303-313.
[Jarabak 1981] Jarabak, R. 3-Mercaptopyruvate sulfurtransferase (1981), Methods Enzymol., 77, 291-297.
[Jarabak 1980] Jarabak, R.; Westley, J. 3-Mercaptopyruvate sulfurtransferase: rapid equilibrium-ordered mechanism with cyanide as the acceptor substrate (1980), Biochemistry, 19, 900-904.
[Koj 1975] Koj, A.; Frendo, J.; Wojtczak, L. Subcellular distribution and intramitochondrial localization of three sulfurtransferases in rat liver (1975), FEBS Lett., 57, 42-46.
[Jarabak 1978] Jarabak, R.; Westley, J. Steady-state kinetics of 3-mercaptopyruvate sulfurtransferase from bovine kidney (1978), Arch. Biochem. Biophys., 185, 458-465.
[Taniguchi 1974] Taniguchi, T.; Kimura, T. Role of 3-mercaptopyruvate sulfurtransferase in the formation of the iron-sulfur chromophore of adrenal ferredoxin (1974), Biochim. Biophys. Acta, 364, 284-295.
[Alphey 2003] Alphey, M.S.; Williams, R.A.; Mottram, J.C.; Coombs, G.H.; Hunter, W.N. The crystal structure of Leishmania major 3-mercaptopyruvate sulfurtransferase. A three-domain architecture with a serine protease-like triad at the active site (2003), J. Biol. Chem., 278, 48219-48227.
[Meyer 2003] Meyer, T.; Burow, M.; Bauer, M.; Papenbrock, J. Arabidopsis sulfurtransferases: investigation of their function during senescence and in cyanide detoxification (2003), Planta, 217, 1-10.
[Magahara 1995] Magahara, N.; Okazaki, T.; Nishino, T. Cytosolic mercaptopyruvate sulfurtransferase is evolutionarily related to mitochondrial rhodanese. Striking similarity in active site amino acid sequence and the increase in the mercaptopyruvate sulfurtransferase activity of rhodanese by site-directed mutagenesis (1995), J. Biol. Chem., 270, 16230-16235.
[Makamura 2000] Makamura, T.; Yamaguchi, Y.; Sano, H. Plant mercaptopyruvate sulfurtransferases: molecular cloning, subcellular localization and enzymatic activities (2000), Eur. J. Biochem., 267, 5621-5630.
[Porter 1995] Porter, D.W.; Baskin, S.I. Specificity studies of 3-mercaptopyruvate sulfurtransferase (1995), J. Biochem. Toxicol., 10, 287-292.
[Porter 1996] Porter, D.W.; Baskin, S.I. The effect of three alpha-keto acids on 3-mercaptopyruvate sulfurtransferase activity (1996), J. Biochem. Toxicol., 11, 45-50.
[Williams 2003] Williams, R.A.; Kelly, S.M.; Mottram, J.C.; Coombs, G.H. 3-Mercaptopyruvate sulfurtransferase of Leishmania contains an unusual C-terminal extension and is involved in thioredoxin and antioxidant metabolism (2003), J. Biol. Chem., 278, 1480-1486.
[Wrobel 2008] Wrobel, M.; Lewandowska, I.; Bronowicka-Adamska, P.; Paszewski, A. The level of sulfane sulfur in the fungus Aspergillus nidulans wild type and mutant strains (2008), Amino Acids, 37, 565-571.
[Westrop 2009] Westrop, G.D.; Georg, I.; Coombs, G.H. The mercaptopyruvate sulfurtransferase of Trichomonas vaginalis links cysteine catabolism to the production of thioredoxin persulfide (2009), J. Biol. Chem., 284, 33485-33494.
[Lec 2018] Lec, J.; Boutserin, S.; Mazon, H.; Mulliert, G.; Boschi-Muller, S.; Talfournier, F. Unraveling the mechanism of cysteine persulfide formation catalyzed by 3-mercaptopyruvate sulfurtransferases (2018), ACS Catal., 8, 2049-2059 .
[Wang 2019] Wang, J.; Guo, X.; Li, H.; Qi, H.; Qian, J.; Yan, S.; Shi, J.; Niu, W. Hydrogen sulfide from cysteine desulfurase, not 3-mercaptopyruvate sulfurtransferase, contributes to sustaining cell growth and bioenergetics in E. coli under anaerobic conditions (2019), Front. Microbiol., 10, 2357 .
[Hoefler 2016] Hoefler, S.; Lorenz, C.; Busch, T.; Brinkkoetter, M.; Tohge, T.; Fernie, A.R.; Braun, H.P.; Hildebrandt, T.M. Dealing with the sulfur part of cysteine four enzymatic steps degrade l-cysteine to pyruvate and thiosulfate in Arabidopsis mitochondria (2016), Physiol. Plant., 157, 352-366 .
[Meza 2019] Meza, A.; Cambui, C.; Moreno, A.; Fessel, M.; Balan, A. Mycobacterium tuberculosis CysA2 is a dual sulfurtransferase with activity against thiosulfate and 3-mercaptopyruvate and interacts with mammalian cells (2019), Sci. Rep., 9, 16791 .